Organism: Homo sapiens
Source: OmniPath curated transcription factor targets

Targets, with the resources that list them (3):
- CDKN2A (cyclin dependent kinase inhibitor 2A): CollecTRI, DoRothEA, HTRI, HTRIdb; PMID 19340300
- COL1A1 (collagen type I alpha 1 chain): CollecTRI, DoRothEA, HTRI, HTRIdb; PMID 19429913
- MMP1 (matrix metallopeptidase 1): CollecTRI, SIGNOR; PMID 10669742

Transcription factor: ZNF384 (zinc finger protein 384)
